Pathway: methoxydianthramide B biosynthesis
Organism: Dianthus caryophyllus (Carnation) (Clove pink)

Class: Phytoalexin biosynthesis

Member: Anthranilate N-benzoyltransferase protein 1, gene HCBT1, UniProt O24645, EC 2.3.1.144
  anthranilate + benzoyl-CoA = N-benzoylanthranilate + CoA [RHEA:21600] PMID:9426598
Member: Anthranilate N-benzoyltransferase protein 2, gene HCBT2, UniProt O23917, EC 2.3.1.144
  anthranilate + benzoyl-CoA = N-benzoylanthranilate + CoA [RHEA:21600]
  Function: Catalyzes the formation of N-benzoylanthranilate, in the course of methoxydianthramide B, a phytoalexin. Phytoalexins are produced in response to infection by parasites, and are essential for the expression of disease resistance.
Member: Anthranilate N-benzoyltransferase protein 3, gene HCBT3, UniProt O23918, EC 2.3.1.144
  anthranilate + benzoyl-CoA = N-benzoylanthranilate + CoA [RHEA:21600]
  Function: Catalyzes the formation of N-benzoylanthranilate, in the course of methoxydianthramide B, a phytoalexin. Phytoalexins are produced in response to infection by parasites, and are essential for the expression of disease resistance.
